prunin
Electrophorus electricus, Comparative Toxicogenomics Database, MeSH C506622

Prunin results in decreased activity of protein:
- ACHE (PMID 31194956)
